References for The TMEM199 (TMEM199) Family (TC 9.B.206)

Jansen, J.C., S. Timal, M. van Scherpenzeel, H. Michelakakis, D. Vicogne, A. Ashikov, M. Moraitou, A. Hoischen, K. Huijben, G. Steenbergen, M.A. van den Boogert, F. Porta, P.L. Calvo, M. Mavrikou, G. Cenacchi, G. van den Bogaart, J. Salomon, A.G. Holleboom, R.J. Rodenburg, J.P. Drenth, M.A. Huynen, R.A. Wevers, E. Morava, F. Foulquier, J.A. Veltman, and D.J. Lefeber. (2016). TMEM199 Deficiency Is a Disorder of Golgi Homeostasis Characterized by Elevated Aminotransferases, Alkaline Phosphatase, and Cholesterol and Abnormal Glycosylation. Am J Hum Genet 98: 322-330.